Reaction: Enin = Mirtillin
Not balanced or not checked.
Compounds:
- Enin (MNXM1364369; seedM:cpd08922), C23H24O12, charge 0, SMILES COC1=CC(C2=C(O[C@@H]3O[C@H](CO)[C@@H](O)[C@H](O)[C@H]3O)C=C3C(=O)C=C(O)C=C3O2)=CC(OC)=C1O
- Mirtillin (MNXM1368205; seedM:cpd08920), C21H20O12, charge 0, SMILES O=C1C=C(O)C=C2OC(C3=CC(O)=C(O)C(O)=C3)=C(O[C@@H]3O[C@H](CO)[C@@H](O)[C@H](O)[C@H]3O)C=C12

The same reaction in each source database:
- ModelSEED: Mirtillin = Enin

Names: R06550

Source identifiers: ModelSEED rxn07114
MetaNetX MNXR195940
